2-Acetylphloroglucinol
KEGG compound C21895
Also called: Monoacetylphloroglucinol

## Properties
- Formula: C8H8O4
- Exact mass: 168.0423
- Mol weight: 168.1467

## Reactions
- 2 2-Acetylphloroglucinol <=> 2,4-Diacetylphloroglucinol + Phloroglucinol (R12087, EC 2.3.1.272)
- 2,4-Diacetylphloroglucinol + H2O <=> 2-Acetylphloroglucinol + Acetate (R12392, EC 3.7.1.24)

## Cross-references
- CAS: 480-66-0
- PDB-CCD: 83X[PDBj]
